Ubiquinone and other terpenoid-quinone biosynthesis (SABIO-RK pathway)
Class: Metabolism of Cofactors and Vitamins

1. Sterol <-> (S)-2,3-Epoxysqualene
2. H2O + 3-alpha(S)-Strictosidine <-> Tryptamine + Secologanin
3. 3-alpha(S)-Strictosidine <-> Indole alkaloid
4. Trichodiene <-> Nivalenol
5. Diphosphate + Trichodiene <-> Nerolidyl diphosphate
6. 4-Hydroxybenzoate + all-trans-Hexaprenyl diphosphate <-> Diphosphate + 3-Hexaprenyl-4-hydroxybenzoate
7. 1,4-Dihydroxy-2-naphthoate + all-trans-Octaprenyl diphosphate <-> CO2 + Diphosphate + 2-Demethylmenaquinone
8. 4-Hydroxybenzoate + all-trans-Octaprenyl diphosphate <-> Diphosphate + 3-Octaprenyl-4-hydroxybenzoate
9. S-Adenosyl-L-methionine + 3-Demethylubiquinone-9 <-> S-Adenosyl-L-homocysteine + Ubiquinone-9
10. all-trans-Nonaprenyl diphosphate + 4-Hydroxybenzoate <-> Diphosphate + Nonaprenyl-4-hydroxybenzoate
11. H2O + 4-Hydroxybenzoyl-CoA <-> Coenzyme A + 4-Hydroxybenzoate
   4-hydroxybenzoyl-CoA thioesterase (EC 3.1.2.23): Arthrobacter sp. fcbC (Q04416); Bacillus halodurans BH1999 (Q9KBC9); Pseudomonas reinekei P56653; Pseudomonas sp. P56653
   palmitoyl-CoA hydrolase (EC 3.1.2.2): Homo sapiens THEM4 (Q5T1C6)
   Thiolester hydrolases (EC 3.1.2): Escherichia coli entH (P0A8Y8)
   inhibitors (-): 4-Hydroxybenzyl-CoA; 4-Hydroxyphenacyl-CoA
12. beta-Carotene <-> Zeaxanthin
13. Acceptor + beta-Carotene <-> Reduced acceptor + Lycopene
14. Dimethylallyl diphosphate + Tryptophan <-> Diphosphate + Dimethylallyltryptophan
15. 4-Hydroxybenzoate + UDPglucose <-> UDP + 4-(beta-D-glucosyloxy)benzoate
16. H2O + Oxidized dithiothreitol + Phylloquinone <-> 1,4-Dithiothreitol + Vitamin K epoxide
17. 2-Oxoglutarate + Isochorismate <-> CO2 + 5-Enolpyruvoyl-6-hydroxy-2-succinyl-cyclohex-3-ene-1-carboxylate
   2-succinyl-5-enolpyruvyl-6-hydroxy-3-cyclohexene-1-carboxylic-acid synthase (EC 2.2.1.9): Bacillus subtilis menD (P23970)
   cofactors: Mg2+
18. L-Tyrosine + 2-Oxoglutarate <-> L-Glutamate + 3-(4-Hydroxyphenyl)pyruvate
   histidinol-phosphate transaminase (EC 2.6.1.9): Thermotoga maritima hisC (Q9X0D0); Zymomonas mobilis
   tyrosine transaminase (EC 2.6.1.5): Klebsiella pneumoniae tyrB (O85746); Rattus norvegicus Tat (P04694); Thermococcus litoralis OCC_04737 (Q9UWK8), OCC_04335 (Q9UWK9); Trypanosoma cruzi P33447
   branched-chain-amino-acid transaminase (EC 2.6.1.42): Bacillus brevis; Methanococcus aeolicus ilvE (A6UWA0)
   aromatic-amino-acid transaminase (EC 2.6.1.57): Bacillus brevis; Methanococcus aeolicus; Saccharomyces cerevisiae ARO8 (P53090)
   aspartate transaminase (EC 2.6.1.1): Bacillus brevis; Escherichia coli aspC (P00509)
   cofactors: Pyridoxal phosphate
19. 2-Oxoglutarate + Isochorismate <-> Pyruvate + CO2 + 2-Succinyl-6-hydroxy-2,4-cyclohexadiene-1-carboxylate
   2-succinyl-6-hydroxy-2,4-cyclohexadiene-1-carboxylate synthase (EC 2.2.1.9 4.2.99.20): Escherichia coli menD (P17109)
   cofactors: Mn2+; Thiamine diphosphate
20. H2O + 2-Succinylbenzoate <-> 2-Succinyl-6-hydroxy-2,4-cyclohexadiene-1-carboxylate
   Hydro-lyases (EC 4.2.1): Escherichia coli menC (P29208); Geobacillus kaustophilus menC (Q5L1G9)
   o-succinylbenzoate synthase (EC 4.2.1.113): Amycolatopsis sp. Aaar (Q44244); Bacillus subtilis menC (O34514); Escherichia coli menC (P29208), ycjG (P51981)
   inhibitors (-): Salicylhydroxamic acid
21. 2-Succinylbenzoate <-> OH- + Spirodilactone
22. ATP + Coenzyme A + 2-Succinylbenzoate <-> Diphosphate + AMP + 2-Succinylbenzoyl-CoA
23. Isopentenyl diphosphate + trans,trans-Farnesyl diphosphate <-> Diphosphate + Geranylgeranyl diphosphate
   geranylgeranyl diphosphate synthase (EC 2.5.1.29): Geobacillus stearothermophilus Q08291; Homo sapiens GGPS1 (O95749); Saccharomyces cerevisiae BTS1 (Q12051); Thermococcus kodakaraensis
   inhibitors (-): BPH-364; BPH-608; BPH-628; BPH-629; BPH-675; BPH-676; Minodronate; Zoledronate
24. Isopentenyl diphosphate + trans,trans-Farnesyl diphosphate <-> Diphosphate + trans,trans,cis-Geranylgeranyl diphosphate
25. Dimethylallyl diphosphate + Isopentenyl diphosphate <-> Diphosphate + Geranyl diphosphate
   dimethylallyltranstransferase (EC 2.5.1.1): Abies grandis; Micrococcus luteus; Rattus norvegicus Fdps (P05369); Vitis vinifera
   (2E,6E)-farnesyl diphosphate synthase (EC 2.5.1.10): Artemisia tridentata subsp. spiciformis FDS-1 (Q7XYS9), FDS-2 (Q7XYT0); Escherichia coli ispA (P22939)
   geranylgeranyl diphosphate synthase (EC 2.5.1.29): Thermococcus kodakaraensis
   cofactors: Mg2+
26. Isopentenyl diphosphate <-> Dimethylallyl diphosphate
   isopentenyl-diphosphate Delta-isomerase (EC 5.3.3.2): Cinchona robusta; Escherichia coli idi (Q46822); Homo sapiens IDI1 (Q13907), IDI2 (Q9BXS1); Staphylococcus aureus fni (P58052); Streptomyces sp. fni (Q9KWG2); Sulfolobus shibatae fni (P61615)
   inhibitors (-): 5-deazaFMN
   cofactors: Mg2+; Mn2+; NADH; NADPH; Riboflavin-5-phosphate
27. Isopentenyl diphosphate + Geranyl diphosphate <-> Diphosphate + trans,trans-Farnesyl diphosphate
   dimethylallyltranstransferase (EC 2.5.1.1): Homo sapiens FDPS (P14324)
   (2E,6E)-farnesyl diphosphate synthase (EC 2.5.1.10): Abies grandis; Artemisia tridentata subsp. spiciformis FDS-1 (Q7XYS9), FDS-2 (Q7XYT0); Cucurbita sp.; Escherichia coli ispA (P22939); Geobacillus stearothermophilus Q08291; Rattus norvegicus Fdps (P05369); Saccharomyces cerevisiae BTS1 (Q12051)
   geranylgeranyl diphosphate synthase (EC 2.5.1.29): Thermococcus kodakaraensis
   activators (+): Mg2+; Mn2+
   cofactors: Mg2+
28. 7 Isopentenyl diphosphate + trans,trans,cis-Geranylgeranyl diphosphate <-> 7 Diphosphate + di-trans,poly-cis-Undecaprenyl diphosphate
29. NAD+ + 3-(4-Hydroxyphenyl)lactate <-> NADH + H+ + 3-(4-Hydroxyphenyl)pyruvate
   diiodophenylpyruvate reductase (EC 1.1.1.96): Bos taurus
   malate dehydrogenase (EC 1.1.1.37): Trypanosoma cruzi
30. UDP-D-glucose + 4-Hydroxybenzoate <-> UDP + 4-(beta-D-glucosyloxy)benzoate
31. NADP+ + (R)-3-(4-Hydroxyphenyl)lactate <-> H+ + NADPH + 3-(4-Hydroxyphenyl)pyruvate
32. NAD+ + (R)-3-(4-Hydroxyphenyl)lactate <-> NADH + H+ + 3-(4-Hydroxyphenyl)pyruvate
33. H+ + NADPH + O2 + trans-Cinnamate <-> H2O + NADP+ + 4-Coumarate
   trans-cinnamate 4-monooxygenase (EC 1.14.14.91): Arabidopsis thaliana CYP73A5 (P92994); Helianthus tuberosus CYP73A1 (Q04468); Sorghum bicolor CPR (C5YJG8)
   inhibitors (-): 1-Hydroxy-2-naphthaldehyde; 1-Hydroxy-2-naphthoate; 1-Methyl-2-naphthoic acid; 1-Naphthalenesulfonic acid; 1-Naphthoic acid; 1-Naphthol-4-sulfonic acid; 2-Acetylnaphthalene; 2-Hydroxy-1-naphthoic acid; 2-Naphthaldehyde; 2-Naphthalenesulfonic acid; 2-Naphthalenethiol; 2-Naphthoic acid; 2-Naphthylamine; 2-Quinolinecarboxylic acid; 3-Hydroxy-2-naphthoic acid; 5-Isoquinolinesulfonic acid; Indole-2-carboxylic acid; Indole-3-acetate; Indole-3-carboxylic acid; Methyl 2-naphthoate; beta-Naphthol
34. NAD+ + 6-endo-Hydroxycineole <-> NADH + H+ + 6-Oxocineole
35. Phytoene <-> Hydrogen + Phytofluene
   phytoene desaturase (neurosporene-forming) (EC 1.3.99.28): Rhodobacter capsulatus crtI (P17054)
   inhibitors (-): Diphenylamine
   cofactors: FAD
36. Pimaradiene <-> Abietate
37. Acceptor + zeta-Carotene <-> Reduced acceptor + Lycopene
38. H+ + NADPH + Ubiquinone-10 <-> NADP+ + Ubiquinol
   prostaglandin-F synthase (EC 1.1.1.188): Bos taurus AKR1C3 (P52897)
   With a quinone or similar compound as acceptor (EC 1.6.5): Rattus norvegicus
   cofactors: Mg2+
39. S-Adenosyl-L-methionine + gamma-Tocopherol <-> S-Adenosyl-L-homocysteine + alpha-Tocopherol
40. 4-Hydroxybenzoate + n Polyisopentenylpyrophosphate <-> n Diphosphate + 4-Hydroxy-3-polyprenylbenzoate
41. Phytyl diphosphate + 1,4-Dihydroxy-2-naphthoate <-> CO2 + Diphosphate + 2-Phytyl-1,4-naphthoquinone
42. (S)-2,3-Epoxysqualene <-> Triterpenoid
43. O2 + 3-Hexaprenyl-4-hydroxybenzoate <-> 3-Hexaprenyl-4,5-dihydroxybenzoate
44. S-Adenosyl-L-methionine + 2-Demethylmenaquinone <-> S-Adenosyl-L-homocysteine + Menaquinone
45. 3-Octaprenyl-4-hydroxybenzoate <-> CO2 + 2-Octaprenylphenol
46. S-Adenosyl-L-homocysteine + Ubiquinone <-> S-Adenosyl-L-methionine + 2-Hexaprenyl-3-methyl-5-hydroxy-6-methoxy-1,4-benzoquinone
47. 3 S-Adenosyl-L-homocysteine + Ubiquinol <-> O2 + 3 S-Adenosyl-L-methionine + 5-Hydroxy-2-polyprenylphenol
48. 4-Hydroxybenzoate + Geranyl diphosphate <-> Diphosphate + 3-Geranyl-4-hydroxybenzoate
   4-hydroxybenzoate geranyltransferase (EC 2.5.1.93): Lithospermum erythrorhizon PGT-2 (Q8W404), PGT-1 (Q8W405)
   cofactors: Mg2+
49. Pyruvate + 4-Hydroxybenzoate <-> Chorismate
   chorismate lyase (EC 4.1.3.40): Escherichia coli ubiC (P26602)
   inhibitors (-): 3-(Carboxymethylaminomethyl)-4-hydroxybenzoate; 4-Hydroxybenzaldehyde; Vanillate
50. O2 + Reduced acceptor + Squalene <-> H2O + Acceptor + (S)-2,3-Epoxysqualene
   squalene monooxygenase (EC 1.14.14.17): Rattus norvegicus
   inhibitors (-): Squalenoid acetylene; Squalenoid bis-acetylene; Squalenoid bis-allene; Squalenoid bis-methylacetylene; Squalenoid methylacetylene; Squalenoid methylallene
51. Dimethylallyltryptophan <-> Elymoclavine
52. O2 + 3-(4-Hydroxyphenyl)pyruvate <-> CO2 + Homogentisate
   4-hydroxyphenylpyruvate dioxygenase (EC 1.13.11.27): Arabidopsis thaliana HPD (P93836); Daucus carota; Echinochloa crus-galli; Mus musculus Hpd (P49429); Rattus norvegicus Hpd (P32755); Streptomyces avermitilis hpd (Q53586)
   inhibitors (-): DAS645; DAS869; Sulcotrione
   cofactors: Fe2+; L-Ascorbate
53. 2-Succinylbenzoyl-CoA <-> Coenzyme A + Spirodilactone
54. 2-Succinylbenzoyl-CoA <-> Coenzyme A + 1,4-Dihydroxy-2-naphthoate
55. 2-Succinylbenzoyl-CoA <-> H2O + 1,4-Dihydroxy-2-naphthoyl-CoA
56. 2 Geranylgeranyl diphosphate <-> H+ + Diphosphate + Prephytoene diphosphate
   phytoene synthase (EC 2.5.1.32): Capsicum annuum PSY1 (P37272)
   cofactors: Mn2+
57. Geranyl diphosphate <-> Diphosphate + Terpinolene
58. Geranyl diphosphate <-> Iridodial
59. trans,trans-Farnesyl diphosphate <-> Diphosphate + Aristolochene
   aristolochene synthase (EC 4.2.3.9): Aspergillus terreus Ari1 (Q9UR08); Penicillium roqueforti prx2 (Q03471)
   cofactors: Mg2+
60. trans,trans-Farnesyl diphosphate <-> Diphosphate + (+)-delta-Cadinene
61. trans,trans-Farnesyl diphosphate <-> Diphosphate + Vetispiradiene
62. H+ + NADPH + 2 trans,trans-Farnesyl diphosphate <-> NADP+ + 2 Diphosphate + Squalene
   squalene synthase (EC 2.5.1.21): Homo sapiens FDFT1 (P37268)
   inhibitors (-): Zaragozic acid C
63. trans,trans-Farnesyl diphosphate <-> Polyprenol
64. trans,trans-Farnesyl diphosphate <-> Nerolidyl diphosphate
65. trans,trans-Farnesyl diphosphate <-> Diphosphate + Abscisate
66. ATP + Coenzyme A + 4-Coumarate <-> Diphosphate + AMP + 4-Coumaroyl-CoA
   4-coumarate---CoA ligase (EC 6.2.1.12): Arabidopsis thaliana 4CL1 (Q42524), 4CL4 (Q9LU36), 4CL2 (Q9S725), 4CL3 (Q9S777); Petroselinum crispum
67. H+ + NADPH + O2 + 6-Oxocineole <-> H2O + NADP+ + 1,6,6-Trimethyl-2,7-dioxabicyclo[3.2.2]nonan-3-one
68. Ubiquinol <-> 2 H+ + Ubiquinone
69. S-Adenosyl-L-methionine + 2-Phytyl-1,4-naphthoquinone <-> S-Adenosyl-L-homocysteine + Phylloquinone
70. S-Adenosyl-L-methionine + 3-Hexaprenyl-4,5-dihydroxybenzoate <-> S-Adenosyl-L-homocysteine + 3-Hexaprenyl-4-hydroxy-5-methoxybenzoate
71. H+ + NADPH + O2 + 2-Octaprenylphenol <-> H2O + NADP+ + 2-Octaprenyl-6-hydroxyphenol
72. S-Adenosyl-L-methionine + 2-Hexaprenyl-6-methoxy-1,4-benzoquinone <-> S-Adenosyl-L-homocysteine + 2-Hexaprenyl-3-methyl-6-methoxy-1,4-benzoquinone
73. S-Adenosyl-L-methionine + 2-Octaprenyl-6-methoxy-1,4-benzoquinone <-> S-Adenosyl-L-homocysteine + 2-Octaprenyl-3-methyl-6-methoxy-1,4-benzoquinone
74. S-Adenosyl-L-methionine + 2-Octaprenyl-3-methyl-5-hydroxy-6-methoxy-1,4-benzoquinone <-> S-Adenosyl-L-homocysteine + Ubiquinone
75. S-Adenosyl-L-methionine + 2-Octaprenyl-6-hydroxyphenol <-> S-Adenosyl-L-homocysteine + 2-Octaprenyl-6-methoxyphenol
76. 2 5-Hydroxy-2-polyprenylphenol <-> O2 + 2 2-Polyprenylphenol
77. Chorismate <-> Isochorismate
   isochorismate synthase (EC 5.4.4.2): Arabidopsis thaliana; Catharanthus roseus Q9ZPC0; Escherichia coli entC (P0AEJ2), menF (P38051)
   activators (+): 2-Mercaptoethanol
   inhibitors (-): N-Ethylmaleimide
   cofactors: Mg2+
78. H2O + 1,4-Dihydroxy-2-naphthoyl-CoA <-> Coenzyme A + 1,4-Dihydroxy-2-naphthoate
79. Iridodial <-> Iridotrial
80. Aristolochene <-> PR-toxin
81. Squalene <-> Hopanoid
   squalene---hopene cyclase (EC 5.4.99.17): Alicyclobacillus acidocaldarius shc (P33247)
82. Squalene <-> Diploptene
   squalene---hopene cyclase (EC 5.4.99.17): Alicyclobacillus acidocaldarius shc (P33247)
83. H2O + Squalene <-> Diplopterol
   squalene---hopene cyclase (EC 5.4.99.17): Alicyclobacillus acidocaldarius shc (P33247)
84. H2O + Squalene <-> Tetrahymanol
85. H2O + 1,6,6-Trimethyl-2,7-dioxabicyclo[3.2.2]nonan-3-one <-> 4,5-Dihydro-5,5-dimethyl-4-(3-oxobutyl)furan-2(3H)-onehexanoate
86. 3-Hexaprenyl-4-hydroxy-5-methoxybenzoate <-> CO2 + 2-Hexaprenyl-6-methoxyphenol
87. H+ + NADPH + O2 + 2-Hexaprenyl-3-methyl-6-methoxy-1,4-benzoquinone <-> H2O + NADP+ + 2-Hexaprenyl-3-methyl-5-hydroxy-6-methoxy-1,4-benzoquinone
88. H+ + NADPH + O2 + 2-Octaprenyl-3-methyl-6-methoxy-1,4-benzoquinone <-> H2O + NADP+ + 2-Octaprenyl-3-methyl-5-hydroxy-6-methoxy-1,4-benzoquinone
89. H+ + NADPH + O2 + 2-Octaprenyl-6-methoxyphenol <-> H2O + NADP+ + 2-Octaprenyl-6-methoxy-1,4-benzoquinone
90. 2-Polyprenylphenol <-> 4-Hydroxy-3-polyprenylbenzoate
91. Iridotrial <-> Deoxyloganin
92. O2 + 2-Hexaprenyl-6-methoxyphenol <-> H2O + 2-Hexaprenyl-6-methoxy-1,4-benzoquinone
93. H+ + NADPH + O2 + Deoxyloganin <-> H2O + NADP+ + Loganin
94. H+ + NADPH + O2 + Loganin <-> 2 H2O + NADP+ + Secologanin